A KEGG ortholog group

Functional classification:
KEGG Orthology (KO) > Brite Hierarchies > Protein families: genetic information processing > Transcription factors
Transcription factors > Eukaryotic type > Other transcription factors > LOB

Name of this ortholog: LOB domain-containing protein 18
KEGG ortholog K21994
Symbol: LBD18

Genes in model organisms:
Arabidopsis thaliana (thale cress): LBD18
Oryza sativa japonica (Japanese rice): 4332242, 9266422

References:
Lee HW et al. LBD18 acts as a transcriptional activator that directly binds to the EXPANSIN14 promoter in promoting lateral root emergence of Arabidopsis. Plant J 73:212-24 (2013) PMID:22974309
Shuai B et al. The lateral organ boundaries gene defines a novel, plant-specific gene family. Plant Physiol 129:747-61 (2002) PMID:12068116
